MNXR145722: Maltose alpha-D-glucosylmutase

Reaction: alpha-maltose (MNXM1106002) = alpha,alpha-trehalose (MNXM1364185)
Mass and charge balanced.
Compounds:
- alpha-maltose (MNXM1106002; chebi:18167), C12H22O11, charge 0, SMILES OC[C@H]1O[C@H](O[C@H]2[C@H](O)[C@@H](O)[C@@H](O)O[C@@H]2CO)[C@H](O)[C@@H](O)[C@@H]1O
- alpha,alpha-trehalose (MNXM1364185; chebi:16551), C12H22O11, charge 0, SMILES OC[C@H]1O[C@H](O[C@H]2O[C@H](CO)[C@@H](O)[C@H](O)[C@H]2O)[C@H](O)[C@@H](O)[C@@H]1O
EC numbers: 5.4.99.16 (maltose alpha-D-glucosyltransferase)

The same reaction in each source database:
- MetaCyc 5.4.99.16-RXN: alpha-maltose <=> alpha,alpha-trehalose
- ModelSEED rxn15225 (Maltose alpha-D-glucosylmutase; R01557): alpha-Maltose = TRHL
